Signaling pathway after binding of B1-AR to Gs proteins
The beta1-adrenergic receptor in the heart. Wenchao Xu, et al. Cell Death Discov. 2026;12(NA). PMC12830978, F3

Upon activation of β1-AR by NE, the receptor couples with Gs protein, leading to dissociation into Gαs and Gβγ subunits. Subsequently, the Gαs subunit activates AC, which catalyzes the hydrolysis of ATP to cAMP. The downstream effectors of cAMP include Epac and PKA. Epac can affect the release of calcium ions from the Golgi apparatus and mitochondria through the PLC/CaMKII pathway. MAO-A on mitochondria inhibits β1-AR signaling and PKA activity on the SR. PKA modulates calcium ion release and reuptake at the SR by phosphorylating RyR, PLN, and SERCA2a, and enhances myocardial contractility by phosphorylating cMyBP-C. In heart failure, β1-AR is over-activated. PKA activity is reduced. ROS production is increased. an increased production of ROS. These molecular alterations exacerbate inflammatory responses and myocardial fibrosis. Enhanced activity of MAO-A further inhibits PKA, thus forming a vicious cycle. As a result, the activity of cMyBP-C decreases, myocardial contractility declines, and myocardial damage continues to worsen. (Created with BioRender.com)
